EC 2.1.1.190: 23S rRNA (uracil1939-C5)-methyltransferase (BRENDA)
Reaction: S-adenosyl-L-methionine + uracil1939 in 23S rRNA = S-adenosyl-L-homocysteine + 5-methyluracil1939 in 23S rRNA
Class: Transferases > Transferring one-carbon groups > Methyltransferases
Synonyms: m5U methyltransferase, Mcap0476, RlmCD, RlmD, RlmFO, RNA m5U methyltransferase, RNA uridine methyltransferase A, RumA, SP 1029, YefA, YgcA

Protein in Escherichia coli: rlmD (P55135) [Persaud 2010, Lee 2005, Agarwalla 2002, Agarwalla 2004, Madsen 2003, Lee 2004]; gene rlmD [Auxilien 2011]
Natural substrates and products in Escherichia coli: S-adenosyl-L-methionine + uracil1939 in 23S rRNA -> S-adenosyl-L-homocysteine + 5-methyluracil1939 in 23S rRNA [Auxilien 2011]
Substrates and products in Escherichia coli: S-adenosyl-L-methionine + uracil1939 in 23S rRNA -> S-adenosyl-L-homocysteine + 5-methyluracil1939 in 23S rRNA [Persaud 2010]; S-adenosyl-L-methionine + uracil1939 in 23S rRNA -> S-adenosyl-L-homocysteine + 5-methyluracil1939 in 23S rRNA (the enzymatic activity of RumA is measured for a 37-mer 23 RNA segment (19321968) and for a 12-mer 5' segment (19321943) lacking the 3' hairpin) [Lee 2005]; S-adenosyl-L-methionine + uracil1939 in 23S rRNA -> S-adenosyl-L-homocysteine + 5-methyluracil1939 in 23S rRNA (the enzyme specifically methylates uracil1939 at C5 in 23S rRNA. A 40-nucleotide 23 S rRNA fragment (nucleotide 19301969) also serves as an efficient substrate for the enzyme; product: identification of C5-uracil1939 as reaction product) [Agarwalla 2002]; S-adenosyl-L-methionine + uracil1939 in 23S rRNA -> S-adenosyl-L-homocysteine + 5-methyluracil1939 in 23S rRNA (a purified recombinant version of YgcA retains its activity and specificity, and methylates U1939 in an RNA transcript in vitro) [Madsen 2003]; S-adenosyl-L-methionine + uracil1939 in 23S rRNA -> S-adenosyl-L-homocysteine + 5-methyluracil1939 in 23S rRNA (rRNA substrate structure, overview) [Auxilien 2011]
Cofactors in Escherichia coli: S-adenosyl-L-methionine [Auxilien 2011]
Metals and ions in Escherichia coli: Iron (the enzyme contains an [Fe4S4] cluster, the iron-sulfur cluster of RumA may have an important role in stabilizing the structure of the central domain) [Lee 2005]; Iron (the enzyme contains two equivalents of iron/monomer and has a sequence motif similar to a motif found in iron-sulfur proteins) [Agarwalla 2002]; Iron (the enzyme contains an [4Fe-4S] iron-sulfur cluster. The redox reactions of the cluster are determined by both optical and EPR spectroscopy. Identification of the putative FeS cluster binding sequences and consensus motifs in RumA homologs in genomes of various organisms by sequence analysis on the genomic data bases) [Agarwalla 2004]; Iron (the central domain contains a [Fe4S4] cluster coordinated by four conserved cysteine residues. The iron-sulfur cluster may be involved in the correct folding of the protein or may have a role in RNA binding) [Lee 2004]
KM in Escherichia coli: 0.0092 mM for uracil1939 in 23S rRNA (the enzymatic activity of RumA is measured for a 37-mer RNA (19321968) segment lacking the 3' hairpin) [Lee 2005]; 0.034 mM for uracil1939 in 23S rRNA (the enzymatic activity of RumA is measured for a 12-mer 5' RNA segment (19321943) lacking the 3' hairpin) [Lee 2005]; 0.003 mM for uracil1939 in 23S rRNA (pH 7.5, 37°C, uracil1939 in 40-nucleotide 23 S rRNA fragment (nucleotide 19301969)) [Agarwalla 2002]; 0.026 mM for S-adenosyl-L-methionine (pH 7.5, 37°C) [Agarwalla 2002]
kcat in Escherichia coli: 0.006 s-1 for uracil1939 in 23S rRNA (the enzymatic activity of RumA is measured for a 12-mer 5' RNA segment (19321943) lacking the 3' hairpin) [Lee 2005]; 0.18 s-1 for uracil1939 in 23S rRNA (the enzymatic activity of RumA is measured for a 37-mer RNA (19321968) segment lacking the 3' hairpin) [Lee 2005]; 0.06 s-1 for S-adenosyl-L-methionine (pH 7.5, 37°C) [Agarwalla 2002]; 0.06 s-1 for uracil1939 in 23S rRNA (pH 7.5, 37°C, uracil1939 in 40-nucleotide 23 S rRNA fragment (nucleotide 19301969)) [Agarwalla 2002]
Function in Escherichia coli: malfunction (strains lacking the RumA methylase are gradually out-competed by wild type strains in growth competition experiments, suggesting that the m5U methylation improves ribosome performance. Base substitutions at U1939 in 23S rRNA have little effect on growth or the fidelity of translation, but alter the sensitivity of the ribosomes to the antibiotics fusidic acid and capreomycin) [Persaud 2010]; physiological function (RlmD is the archetypical enzyme that is specific for m5U1939 in 23S rRNA) [Auxilien 2011]
Variants in Escherichia coli: D265A (the specific activity of the mutant enzyme is 830fold lower than that of the wild-type enzyme) [Lee 2005]; D265E (mutant enzyme has no activity) [Lee 2005]; D363A (mutation results in complete loss of activity) [Lee 2005]; D363N (the specific activity of the mutant enzyme is 2fold lower than that of the wild-type enzyme) [Lee 2005]; E424Q (the mutant enzyme displays a biphasic reaction profile with an initial burst phase followed by a slow second phase, mutation results in at least 350fold reduction in the rate of proton abstraction) [Lee 2005]
pH optimum in Escherichia coli: 7.5 (assay at) [Agarwalla 2002]
Temperature optimum in Escherichia coli: 37 °C (assay at) [Agarwalla 2002]
Crystal structure in Escherichia coli: hanging drop vapor diffusion method, the structure of a ternary complex containing RumA, S-adenosylhomocysteine and a covalently bound 23S rRNA fragment(19321968) with 5-fluoro-uridine at position 1939 is determined by molecular replacement methods [Lee 2005]; hanging drop vapor diffusion method, the crystal structure is determined at 1.95 A resolution using a single crystal of the selenomethionyl protein. The protein is organized into three structural domains. The N-terminal domain (residues 1574) is the smallest domain and is composed of five beta strands. The central domain (residues 7592 and 125262) and the catalytic domain (residues 93124 and 263431) are juxtaposed, and a concave surface is formed at the interface between them [Lee 2004]
Cloning in Escherichia coli: expression of a intein-fusion protein with an C-terminal His-tag [Madsen 2003]
Purification in Escherichia coli: (His)6-tag enzyme [Lee 2005]
Names used in Escherichia coli: RumA [Lee 2005, Agarwalla 2004, Madsen 2003, Lee 2004]; RNA uridine methyltransferase A [Madsen 2003]; YgcA [Madsen 2003]; m5U methyltransferase [Auxilien 2011]; RlmD [Auxilien 2011]; RNA m5U methyltransferase [Auxilien 2011]; RumA (formerly) [Auxilien 2011]

Protein in Streptococcus pneumoniae: studied in [Shoji 2015]; SP_1029 (Q97R12) (introduces C5 methylation at both U747 and U1939 of the 23S ribosomal RNA, i. e. catalyzes both the reactions of EC 2.1.1.189 and EC 2.1.1.190) [Jiang 2017, Jiang 2018]
Natural substrates and products in Streptococcus pneumoniae: the enzyme also methylates uracil747 in 23S rRNA [Shoji 2015]; S-adenosyl-L-methionine + uracil1939 in 23S rRNA -> S-adenosyl-L-homocysteine + 5-methyluracil1939 in 23S rRNA [Shoji 2015]
Substrates and products in Streptococcus pneumoniae: enzyme introduces C5 methylation at both U747 and U1939 of the 23S ribosomal RNA, i. e. catalyzes both the reactions of EC 2.1.1.189 and 2.1.1.190 [Jiang 2018]
Variants in Streptococcus pneumoniae: D381A (2% residual activity towards U747 RNA substrate, reaction of EC 2.11.189, 40% residual activity towards U1939 RNA substrate) [Jiang 2018]; F145A (5% residual activity towards U747 RNA substrate, reaction of EC 2.11.189, 120% activity towards U1939 RNA substrate) [Jiang 2018]; H151A (5% residual activity towards U747 RNA substrate,reaction of EC 2.11.189, 55% activity towards U1939 RNA substrate) [Jiang 2018]; N249A (35% residual activity towards U747 RNA substrate, reaction of EC 2.11.189, 55% residual activity towards U1939 RNA substrate) [Jiang 2018]; Q162A (18% residual activity towards U747 RNA substrate, reaction of EC 2.11.189, 160% activity towards U1939 RNA substrate) [Jiang 2018]; Q283A (8% residual activity towards U747 RNA substrate, reaction of EC 2.11.189, 50% residual activity towards U1939 RNA substrate) [Jiang 2018]; R127A (8% residual activity towards U747 RNA substrate, reaction of EC 2.11.189, 2% residual activity towards U1939 RNA substrate) [Jiang 2018]
Crystal structure in Streptococcus pneumoniae: crystal structures of apo-form RlmCD and its complex with SAH. A long linker in the central domain of RlmCD is the key factor in determining its substrate selectivity [Jiang 2017]; structure of RlmCD in complex with its cofactor and the RNA substrate containing U747 at 2.00 A or U1939 at 3.10 A. The side-chain rearrangement of F145 displays an unusual mechanism through which RlmCD can discriminate between U747- and U1939-containing RNA substrate by switching the intermolecular aromatic stacking between protein and RNA on/off [Jiang 2018]
Names used in Streptococcus pneumoniae: RlmCD [Shoji 2015, Jiang 2017, Jiang 2018]; SP 1029 [Shoji 2015]; SP_1029 [Jiang 2017, Jiang 2018]

Protein in Bacillus subtilis: studied in [Desmolaize 2011]
Natural substrates and products in Bacillus subtilis: methylation of U747 and U1939 in Bacillus subtilis rRNA is catalysed by a single enzyme, YefA, MALDI mass spectrometry product identification. YefA is not involved in tRNA methylation, or in 23S rRNA m554 methylation [Desmolaize 2011]; S-adenosyl-L-methionine + uracil1939 in 23S rRNA -> S-adenosyl-L-homocysteine + 5-methyluracil1939 in 23S rRNA [Desmolaize 2011]
Cofactors in Bacillus subtilis: S-adenosyl-L-methionine [Desmolaize 2011]
Function in Bacillus subtilis: evolution (YefA is a COG2265 member. During evolution, COG2265 enzymes have undergone a series of changes in target specificity and YefA is closer to an archetypical m5U methyltransferase. A functional shift has occurred during the evolution of the Bacillus subtilis YefA and YfjO methyltransferases.To reflect its dual specificity, YefA is renamed RlmCD) [Desmolaize 2011]
Cloning in Bacillus subtilis: gene yefA, phylogenetic analysis, functional complementation of Bacillus subtilis knockout strain BG12826 yefA::pMutin2 and DELTAyefA::Cm deletion mutant, and of Escherichia coli enzyme-deficient BW 25113 DELTAtrmA/DELTArlmC/DELTArlmD strain [Desmolaize 2011]
Names used in Bacillus subtilis: RlmCD [Desmolaize 2011]; YefA [Desmolaize 2011]

Protein in Mycoplasma capricolum: trmFO1 (Q2SS13) [Lartigue 2014]
Natural substrates and products in Mycoplasma capricolum: S-adenosyl-L-methionine + uracil1939 in 23S rRNA -> S-adenosyl-L-homocysteine + 5-methyluracil1939 in 23S rRNA [Lartigue 2014]
Cofactors in Mycoplasma capricolum: FAD (dependent on) [Lartigue 2014]; folate (dependent on) [Lartigue 2014]
Names used in Mycoplasma capricolum: Mcap0476 [Lartigue 2014]; RlmFO (rRNA large subunit methyltransferase, folate-dependent) [Lartigue 2014]

Protein in Streptococcus pneumoniae S1: studied in [Shoji 2015]
Natural substrates and products in Streptococcus pneumoniae S1: the enzyme also methylates uracil747 in 23S rRNA [Shoji 2015]; S-adenosyl-L-methionine + uracil1939 in 23S rRNA -> S-adenosyl-L-homocysteine + 5-methyluracil1939 in 23S rRNA [Shoji 2015]

Natural substrates and products in Mycoplasma capricolum ATCC 27343: S-adenosyl-L-methionine + uracil1939 in 23S rRNA -> S-adenosyl-L-homocysteine + 5-methyluracil1939 in 23S rRNA [Lartigue 2014]

Substrates and products in Streptococcus pneumoniae ATCC BAA-334: enzyme introduces C5 methylation at both U747 and U1939 of the 23S ribosomal RNA, i. e. catalyzes both the reactions of EC 2.1.1.189 and 2.1.1.190 [Jiang 2018]

References:
[Persaud 2010] Persaud, C.; Lu, Y.; Vila-Sanjurjo, A.; Campbell, J.L.; Finley, J.; O'Connor, M. Mutagenesis of the modified bases, m(5)U1939 and psi2504, in Escherichia coli 23S rRNA (2010), Biochem. Biophys. Res. Commun., 392, 223-227.
[Lee 2005] Lee, T.T.; Agarwalla, S.; Stroud, R.M. A unique RNA fold in the RumA-RNA-cofactor ternary complex contributes to substrate selectivity and enzymatic function (2005), Cell, 120, 599-611.
[Agarwalla 2002] Agarwalla, S.; Kealey, J.T.; Santi, D.V.; Stroud, R.M. Characterization of the 23 S ribosomal RNA m5U1939 methyltransferase from Escherichia coli (2002), J. Biol. Chem., 277, 8835-8840.
[Agarwalla 2004] Agarwalla, S.; Stroud, R.M.; Gaffney, B.J. Redox reactions of the iron-sulfur cluster in a ribosomal RNA methyltransferase, RumA: optical and EPR studies (2004), J. Biol. Chem., 279, 34123-34129.
[Madsen 2003] Madsen, C.T.; Mengel-Jorgensen, J.; Kirpekar, F.; Douthwaite, S. Identifying the methyltransferases for m(5)U747 and m(5)U1939 in 23S rRNA using MALDI mass spectrometry (2003), Nucleic Acids Res., 31, 4738-4746.
[Lee 2004] Lee, T.T.; Agarwalla, S.; Stroud, R.M. Crystal structure of RumA, an iron-sulfur cluster containing E. coli ribosomal RNA 5-methyluridine methyltransferase (2004), Structure, 12, 397-407.
[Desmolaize 2011] Desmolaize, B.; Fabret, C.; Bregeon, D.; Rose, S.; Grosjean, H.; Douthwaite, S. A single methyltransferase YefA (RlmCD) catalyses both m5U747 and m5U1939 modifications in Bacillus subtilis 23S rRNA (2011), Nucleic Acids Res., 39, 9368-9375.
[Auxilien 2011] Auxilien, S.; Rasmussen, A.; Rose, S.; Brochier-Armanet, C.; Husson, C.; Fourmy, D.; Grosjean, H.; Douthwaite, S. Specificity shifts in the rRNA and tRNA nucleotide targets of archaeal and bacterial m5U methyltransferases (2011), RNA, 17, 45-53.
[Lartigue 2014] Lartigue, C.; Lebaudy, A.; Blanchard, A.; El Yacoubi, B.; Rose, S.; Grosjean, H.; Douthwaite, S. The flavoprotein Mcap0476 (RlmFO) catalyzes m5U1939 modification in Mycoplasma capricolum 23SrRNA (2014), Nucleic Acids Res., 42, 8073-8082.
[Shoji 2015] Shoji, T.; Takaya, A.; Sato, Y.; Kimura, S.; Suzuki, T.; Yamamoto, T. RlmCD-mediated U747 methylation promotes efficient G748 methylation by methyltransferase RlmAII in 23S rRNA in Streptococcus pneumoniae; interplay between two rRNA methylations responsible for telithromycin susceptibility (2015), Nucleic Acids Res., 43, 8964-8972.
[Jiang 2017] Jiang, Y.; Li, F.; Wu, J.; Shi, Y.; Gong, Q. Structural insights into substrate selectivity of ribosomal RNA methyltransferase RlmCD (2017), PLoS ONE, 12, e0185226 .
[Jiang 2018] Jiang, Y.; Yu, H.; Li, F.; Cheng, L.; Zhu, L.; Shi, Y.; Gong, Q. Unveiling the structural features that determine the dual methyltransferase activities of Streptococcus pneumoniae RlmCD (2018), PLoS Pathog., 14, e1007379 .